A KEGG ortholog group

Reactions catalysed:
Nitrite + Acceptor + H2O <=> Nitrate + Reduced acceptor (R00798)
2 Ferricytochrome c + Nitrite + H2O <=> Nitrate + 2 Ferrocytochrome c + 2 H+ (R01106)
Nitrate + Hydroquinone <=> Nitrite + Quinone + H2O (R09497)

Pathways:
Nitrogen metabolism (map00910)
Metabolic pathways (map01100)
Microbial metabolism in diverse environments (map01120)
Nitrogen cycle (map01310)
Two-component system (map02020)

Modules:
Denitrification, nitrate => nitrogen (M00529)
Dissimilatory nitrate reduction, nitrate => ammonia (M00530)
Complete nitrification, comammox, ammonia => nitrite => nitrate (M00804)

Functional classification:
KEGG Orthology (KO) > Brite Hierarchies > Protein families: signaling and cellular processes > Transporters
Enzymes > 1. Oxidoreductases > 1.7  Acting on other nitrogenous compounds as donors > 1.7.5  With a quinone or similar compound as acceptor > 1.7.5.1  nitrate reductase (quinone)
Transporters > Other transporters > Transmembrane electron carriers

This ortholog is nitrate reductase / nitrite oxidoreductase, beta subunit.
KEGG ortholog K00371
Symbol: narH, narY, nxrB
EC: 1.7.5.1, 1.7.99.-

Genes in model organisms:
Escherichia coli K-12 MG1655: narH, narY
Bacillus subtilis subsp. subtilis 168: narH
Mycobacterium tuberculosis H37Rv: narH
Pseudomonas aeruginosa PAO1: narH

Cross-references:
COG: COG1140
GO: 0008940
TC: 5.A.3.1

References:
Blasco F et al. Nitrate reductases of Escherichia coli: sequence of the second nitrate reductase and comparison with that encoded by the narGHJI operon. Mol Gen Genet 222:104-11 (1990) PMID:2233673
Sohaskey CD and Wayne LG. Role of narK2X and narGHJI in hypoxic upregulation of nitrate reduction by Mycobacterium tuberculosis. J Bacteriol 185:7247-56 (2003) doi:10.1128/JB.185.24.7247-7256.2003
